Air Pollutants (part 28 of 49)
Mus musculus, Comparative Toxicogenomics Database, MeSH D000393

- [Air Pollutants results in increased abundance of Ozone] which results in decreased expression of MYL3 mRNA (PMID 34911549)
- [Air Pollutants results in increased abundance of Particulate Matter] which results in decreased expression of MYL3 mRNA (PMID 32780721, 34416640)
- [Air Pollutants results in increased abundance of Ozone] which results in decreased expression of MYL4 mRNA (PMID 34911549)
- [Air Pollutants results in increased abundance of [Ozone co-treated with Soot]] which results in increased expression of MYL6B mRNA (PMID 34911549)
- [Air Pollutants results in increased abundance of Ozone] which results in decreased expression of MYL7 mRNA (PMID 34911549)
- [Air Pollutants results in increased abundance of Ozone] which results in decreased expression of MYL9 mRNA (PMID 34911549)
- [Air Pollutants results in increased abundance of [Ozone co-treated with Soot]] which results in decreased expression of MYLIP mRNA (PMID 34911549)
- [Air Pollutants results in increased abundance of [Ozone co-treated with Soot]] which results in decreased expression of MYLK mRNA (PMID 34911549)
- [Air Pollutants results in increased abundance of Particulate Matter] which results in increased expression of MYLK mRNA (PMID 29883952)
- [Air Pollutants results in increased abundance of Ozone] which results in decreased expression of MYLK3 mRNA (PMID 34911549)
- [Air Pollutants results in increased abundance of Particulate Matter] which results in increased expression of MYLPF mRNA (PMID 32780721)
- [Air Pollutants results in increased abundance of Particulate Matter] which results in increased expression of MYO10 mRNA (PMID 36008994)
- [Air Pollutants results in increased abundance of [Ozone co-treated with Soot]] which results in increased expression of MYO15A mRNA (PMID 34911549)
- [Air Pollutants results in increased abundance of Ozone] which results in increased expression of MYO15A mRNA (PMID 34911549)
- [Air Pollutants results in increased abundance of Particulate Matter] which results in increased expression of MYO16 mRNA (PMID 32579111)
- [Air Pollutants results in increased abundance of Particulate Matter] which results in increased expression of MYO18A mRNA (PMID 32579111)
- [Air Pollutants results in increased abundance of Soot] which results in increased expression of MYO18A mRNA (PMID 34911549)
- [Air Pollutants results in increased abundance of Ozone] which results in increased expression of MYO19 mRNA (PMID 34911549)
- [Air Pollutants results in increased abundance of [Ozone co-treated with Soot]] which results in decreased expression of MYO1F mRNA (PMID 34911549)
- [Air Pollutants results in increased abundance of Ozone] which results in increased expression of MYO1F mRNA (PMID 34911549)
- [Air Pollutants results in increased abundance of Particulate Matter] which results in decreased expression of MYO1F mRNA (PMID 36008994)
- [Air Pollutants results in increased abundance of Soot] which results in increased expression of MYO1F mRNA (PMID 34911549)
- [Air Pollutants results in increased abundance of Ozone] which results in decreased expression of MYO6 mRNA (PMID 34911549)
- [Air Pollutants results in increased abundance of Ozone] which results in increased expression of MYOCD mRNA (PMID 34911549)
- [Air Pollutants results in increased abundance of [Ozone co-treated with Soot]] which results in increased expression of MYOF mRNA (PMID 34911549)
- [Air Pollutants results in increased abundance of Ozone] which results in increased expression of MYOF mRNA (PMID 34911549)
- [Air Pollutants results in increased abundance of Particulate Matter] which results in increased expression of MYOM1 mRNA (PMID 32780721)
- [Air Pollutants results in increased abundance of Particulate Matter] which results in increased expression of MYOM2 mRNA (PMID 32780721)
- [Air Pollutants results in increased abundance of Particulate Matter] which results in decreased expression of MYOT mRNA (PMID 29883952)
- [Air Pollutants results in increased abundance of Particulate Matter] which results in increased expression of MYOZ1 mRNA (PMID 32780721)
- [Air Pollutants results in increased abundance of Ozone] which results in decreased expression of MYOZ2 mRNA (PMID 34911549)
- [Air Pollutants results in increased abundance of [Ozone co-treated with Soot]] which affects the expression of MYRIP mRNA (PMID 34911549)
- [Air Pollutants results in increased abundance of Ozone] which affects the expression of MYRIP mRNA (PMID 34911549)
- [Air Pollutants results in increased abundance of Ozone] which results in decreased expression of MYT1 mRNA (PMID 27106289)
- [Air Pollutants results in increased abundance of [Ozone co-treated with Soot]] which results in decreased expression of MYZAP mRNA (PMID 34911549)
- [Air Pollutants results in increased abundance of Ozone] which results in decreased expression of MYZAP mRNA (PMID 34911549)
- [Air Pollutants results in increased abundance of Particulate Matter] which results in increased expression of MZF1 mRNA (PMID 32579111)
- [Air Pollutants results in increased abundance of [Ozone co-treated with Soot]] which results in decreased expression of N4BP2L1 mRNA (PMID 34911549)
- [Air Pollutants results in increased abundance of Ozone] which results in decreased expression of N4BP2L1 mRNA (PMID 34911549)
- [Air Pollutants results in increased abundance of [Ozone co-treated with Soot]] which results in decreased expression of N4BP3 mRNA (PMID 34911549)
- [Air Pollutants results in increased abundance of Particulate Matter] which results in decreased expression of N4BP3 mRNA (PMID 29883952)
- [Air Pollutants results in increased abundance of Particulate Matter] which results in increased expression of NAA20 mRNA (PMID 32579111)
- [Air Pollutants results in increased abundance of Particulate Matter] which results in decreased expression of NAA35 mRNA (PMID 29883952)
- [Air Pollutants results in increased abundance of [Ozone co-treated with Soot]] which results in increased expression of NAA38 mRNA (PMID 34911549)
- [Air Pollutants results in increased abundance of Particulate Matter] which results in increased expression of NAA40 mRNA (PMID 32579111)
- [Air Pollutants results in increased abundance of [Ozone co-treated with Soot]] which results in decreased expression of NAA80 mRNA (PMID 34911549)
- [Air Pollutants results in increased abundance of Ozone] which results in decreased expression of NAA80 mRNA (PMID 34911549)
- [Air Pollutants results in increased abundance of [Ozone co-treated with Soot]] which results in decreased expression of NAALAD2 mRNA (PMID 34911549)
- [Air Pollutants results in increased abundance of Particulate Matter] which results in increased expression of NAB2 mRNA (PMID 36008994)
- [Air Pollutants results in increased abundance of Ozone] which results in increased expression of NABP1 mRNA (PMID 34911549)
- [Air Pollutants results in increased abundance of Soot] which results in increased expression of NABP1 mRNA (PMID 34911549)
- [Air Pollutants results in increased abundance of Ozone] which results in increased expression of NACC1 mRNA (PMID 27106289)
- [Air Pollutants results in increased abundance of Particulate Matter] which results in increased expression of NACC1 mRNA (PMID 32579111)
- [Air Pollutants results in increased abundance of Particulate Matter] which results in increased expression of NADK2 mRNA (PMID 32579111)
- [Air Pollutants results in increased abundance of [Ozone co-treated with Soot]] which results in increased expression of NAGLU mRNA (PMID 34911549)
- [Air Pollutants results in increased abundance of Ozone] which results in increased expression of NAGLU mRNA (PMID 34911549)
- [Air Pollutants results in increased abundance of [Ozone co-treated with Soot]] which results in increased expression of NAGS mRNA (PMID 34911549)
- [Air Pollutants results in increased abundance of Ozone] which results in increased expression of NAGS mRNA (PMID 34911549)
- [Air Pollutants results in increased abundance of Ozone] which results in increased expression of NAIP2 mRNA (PMID 34911549)
- [Air Pollutants results in increased abundance of Particulate Matter] which results in increased expression of NAIP2 mRNA (PMID 30682754)
- [Air Pollutants results in increased abundance of Soot] which results in increased expression of NAIP2 mRNA (PMID 34911549)
- [Air Pollutants results in increased abundance of [Ozone co-treated with Soot]] which results in decreased expression of NALF2 mRNA (PMID 34911549)
- [Air Pollutants results in increased abundance of Ozone] which results in decreased expression of NALF2 mRNA (PMID 34911549)
- [Air Pollutants results in increased abundance of Particulate Matter] which results in decreased expression of NANOS2 mRNA (PMID 32579111)
- [Air Pollutants results in increased abundance of [Ozone co-treated with Soot]] which results in increased expression of NANP mRNA (PMID 34911549)
- [Air Pollutants results in increased abundance of Ozone] which results in increased expression of NANP mRNA (PMID 34911549)
- [Air Pollutants results in increased abundance of Particulate Matter] which results in increased expression of NAP1L3 mRNA (PMID 32579111)
- [Air Pollutants results in increased abundance of [Ozone co-treated with Soot]] which results in increased expression of NAP1L4 mRNA (PMID 34911549)
- [Air Pollutants results in increased abundance of Ozone] which results in decreased expression of NAP1L5 mRNA (PMID 27106289)
- [Air Pollutants results in increased abundance of Particulate Matter] which results in increased expression of NAP1L5 mRNA (PMID 32579111)
- [Air Pollutants results in increased abundance of [Ozone co-treated with Soot]] which results in increased expression of NAPEPLD mRNA (PMID 34911549)
- [Air Pollutants results in increased abundance of Ozone] which results in increased expression of NAPEPLD mRNA (PMID 34911549)
- [Air Pollutants results in increased abundance of Particulate Matter] which results in decreased expression of NAPSA mRNA (PMID 32579111)
- [Air Pollutants results in increased abundance of [Ozone co-treated with Soot]] which results in increased expression of NASP mRNA (PMID 34911549)
- [Air Pollutants results in increased abundance of Ozone] which results in increased expression of NASP mRNA (PMID 34911549)
- [Air Pollutants results in increased abundance of Particulate Matter] which results in increased expression of NAT1 mRNA (PMID 32579111)
- [Air Pollutants results in increased abundance of [Ozone co-treated with Soot]] which results in decreased expression of NAT8L mRNA (PMID 34911549)
- [Air Pollutants results in increased abundance of Ozone] which results in decreased expression of NAT8L mRNA (PMID 34911549)
- [Air Pollutants results in increased abundance of Particulate Matter] which results in increased expression of NAT8L mRNA (PMID 32579111)
- [Air Pollutants results in increased abundance of Particulate Matter] which results in increased expression of NATD1 mRNA (PMID 32579111)
- [Air Pollutants results in increased abundance of Particulate Matter] which results in increased expression of NAV1 mRNA (PMID 32579111)
- [Air Pollutants results in increased abundance of Particulate Matter] which results in increased expression of NAV2 mRNA (PMID 32579111)
- [Air Pollutants results in increased abundance of Ozone] which results in decreased expression of NBEA mRNA (PMID 27106289)
- [Air Pollutants results in increased abundance of [Ozone co-treated with Soot]] which results in decreased expression of NCALD mRNA (PMID 34911549)
- [Air Pollutants results in increased abundance of [Ozone co-treated with Soot]] which results in increased expression of NCAN mRNA (PMID 34911549)
- [Air Pollutants results in increased abundance of Ozone] which results in increased expression of NCAN mRNA (PMID 34911549)
- [Air Pollutants results in increased abundance of Particulate Matter] which results in decreased expression of NCAN mRNA (PMID 32780721)
- [Air Pollutants results in increased abundance of [Ozone co-treated with Soot]] which results in increased expression of NCAPD2 mRNA (PMID 34911549)
- [Air Pollutants results in increased abundance of Ozone] which results in increased expression of NCAPD2 mRNA (PMID 27106289, 34911549)
- [Air Pollutants results in increased abundance of Particulate Matter] which results in decreased expression of NCAPD2 mRNA (PMID 36008994)
- [Air Pollutants results in increased abundance of [Ozone co-treated with Soot]] which results in decreased expression of NCAPD3 mRNA (PMID 34911549)
- [Air Pollutants results in increased abundance of [Ozone co-treated with Soot]] which results in increased expression of NCAPG mRNA (PMID 34911549)
- [Air Pollutants results in increased abundance of Ozone] which results in increased expression of NCAPG mRNA (PMID 27106289, 34911549)
- [Air Pollutants results in increased abundance of Particulate Matter] which results in decreased expression of NCAPG mRNA (PMID 36008994)
- [Air Pollutants results in increased abundance of [Ozone co-treated with Soot]] which results in increased expression of NCAPG2 mRNA (PMID 34911549)
- [Air Pollutants results in increased abundance of Ozone] which results in increased expression of NCAPG2 mRNA (PMID 27106289, 34911549)
- [Air Pollutants results in increased abundance of Particulate Matter] which results in decreased expression of NCAPG2 mRNA (PMID 36008994)
- [Air Pollutants results in increased abundance of [Ozone co-treated with Soot]] which results in increased expression of NCAPH mRNA (PMID 34911549)
- [Air Pollutants results in increased abundance of Ozone] which results in increased expression of NCAPH mRNA (PMID 34911549)
- [Air Pollutants results in increased abundance of Particulate Matter] which results in decreased expression of NCAPH mRNA (PMID 36008994)
- [Air Pollutants results in increased abundance of Particulate Matter] which results in increased expression of NCDN mRNA (PMID 32579111)
- [Air Pollutants results in increased abundance of [Ozone co-treated with Soot]] which results in decreased expression of NCF1 mRNA (PMID 34911549)
- [Air Pollutants results in increased abundance of Ozone] which results in increased expression of NCF1 mRNA (PMID 34911549)
- [Air Pollutants results in increased abundance of Soot] which results in increased expression of NCF1 mRNA (PMID 34911549)
- NCF1 gene mutant form inhibits the reaction [Air Pollutants results in increased expression of OGG1 mRNA] (PMID 24792328)
- NCF1 protein results in increased susceptibility to Air Pollutants (PMID 24792328)
- [Air Pollutants results in increased abundance of [Ozone co-treated with Soot]] which results in decreased expression of NCF2 mRNA (PMID 34911549)
- [Air Pollutants results in increased abundance of Soot] which results in increased expression of NCF2 mRNA (PMID 34911549)
- [Air Pollutants results in increased abundance of [Ozone co-treated with Soot]] which results in increased expression of NCF4 mRNA (PMID 34911549)
- [Air Pollutants results in increased abundance of Ozone] which results in increased expression of NCF4 mRNA (PMID 34911549)
- [Air Pollutants results in increased abundance of Particulate Matter] which results in increased expression of NCK1 mRNA (PMID 32579111)
- [Air Pollutants results in increased abundance of [Ozone co-treated with Soot]] which results in decreased expression of NCKAP1L mRNA (PMID 34911549)
- [Air Pollutants results in increased abundance of [Ozone co-treated with Soot]] which results in decreased expression of NCKAP5 mRNA (PMID 34911549)
- [Air Pollutants results in increased abundance of Ozone] which results in increased expression of NCKAP5L mRNA (PMID 27106289)
- [Air Pollutants results in increased abundance of Particulate Matter] which results in increased expression of NCKAP5L mRNA (PMID 32579111)
- [Air Pollutants results in increased abundance of Particulate Matter] which results in increased expression of NCKIPSD mRNA (PMID 32579111)
- [Air Pollutants results in increased abundance of [Ozone co-treated with Soot]] which results in increased expression of NCL mRNA (PMID 34911549)
- [Air Pollutants results in increased abundance of [Ozone co-treated with Soot]] which results in decreased expression of NCOA3 mRNA (PMID 34911549)
- [Air Pollutants results in increased abundance of Particulate Matter] which results in increased expression of NCOA6 mRNA (PMID 32579111)
- [Air Pollutants results in increased abundance of Particulate Matter] which results in increased expression of NCOR2 mRNA (PMID 32579111, 34327871)
- [Air Pollutants results in increased abundance of [Ozone co-treated with Soot]] which results in decreased expression of NCR1 mRNA (PMID 34911549)
- [Air Pollutants results in increased abundance of Ozone] which results in decreased expression of NCR1 mRNA (PMID 34911549)
- [Air Pollutants results in increased abundance of Ozone] which results in increased expression of NCS1 mRNA (PMID 27106289)
- [Air Pollutants results in increased abundance of [Ozone co-treated with Soot]] which results in increased expression of NDC1 mRNA (PMID 34911549)
- [Air Pollutants results in increased abundance of Ozone] which results in increased expression of NDC1 mRNA (PMID 34911549)
- [Air Pollutants results in increased abundance of [Ozone co-treated with Soot]] which results in increased expression of NDC80 mRNA (PMID 34911549)
- [Air Pollutants results in increased abundance of Ozone] which results in increased expression of NDC80 mRNA (PMID 27106289, 34911549)
- [Air Pollutants results in increased abundance of Particulate Matter] which results in decreased expression of NDC80 mRNA (PMID 36008994)
- [Air Pollutants results in increased abundance of Particulate Matter] which results in increased expression of NDC80 mRNA (PMID 29883952)
- [Air Pollutants results in increased abundance of Ozone] which results in decreased expression of NDN mRNA (PMID 34911549)
- [Air Pollutants results in increased abundance of [Ozone co-treated with Soot]] which results in increased expression of NDNF mRNA (PMID 34911549)
- [Air Pollutants results in increased abundance of Ozone] which results in increased expression of NDNF mRNA (PMID 34911549)
- [Air Pollutants results in increased abundance of [Ozone co-treated with Soot]] which results in decreased expression of NDOR1 mRNA (PMID 34911549)
- [Air Pollutants results in increased abundance of Particulate Matter] which results in decreased expression of NDOR1 mRNA (PMID 29883952)
- [Air Pollutants results in increased abundance of Ozone] which results in decreased expression of NDP mRNA (PMID 27106289)
- [Air Pollutants results in increased abundance of [Ozone co-treated with Soot]] which results in decreased expression of NDRG2 mRNA (PMID 34911549)
- [Air Pollutants results in increased abundance of Ozone] which results in decreased expression of NDRG2 mRNA (PMID 34911549)
- [Air Pollutants results in increased abundance of Ozone] which results in decreased expression of NDST2 mRNA (PMID 34911549)
- [Air Pollutants results in increased abundance of Particulate Matter] which results in increased expression of NDST2 mRNA (PMID 32579111)
- [Air Pollutants results in increased abundance of Particulate Matter] which results in increased expression of NDST3 mRNA (PMID 32579111)
- [Air Pollutants results in increased abundance of Particulate Matter] which results in increased expression of NDUFA12 mRNA (PMID 32579111)
- [Air Pollutants results in increased abundance of Particulate Matter] which results in increased expression of NDUFA5 mRNA (PMID 32579111)
- [Air Pollutants results in increased abundance of [Ozone co-treated with Soot]] which results in increased expression of NDUFAF3 mRNA (PMID 34911549)
- [Air Pollutants results in increased abundance of Ozone] which results in decreased expression of NDUFAF3 mRNA (PMID 34911549)
- [Air Pollutants results in increased abundance of Soot] which results in decreased expression of NDUFAF3 mRNA (PMID 34911549)
- [Air Pollutants results in increased abundance of Ozone] which results in decreased expression of NDUFAF8 mRNA (PMID 34911549)
- [Air Pollutants results in increased abundance of Particulate Matter] which results in increased expression of NDUFB2 mRNA (PMID 32579111)
- [Air Pollutants results in increased abundance of Particulate Matter] which results in increased expression of NDUFB8 mRNA (PMID 32579111)
- [Air Pollutants results in increased abundance of Particulate Matter] which results in increased expression of NDUFC1 mRNA (PMID 32579111)
- [Air Pollutants results in increased abundance of [Ozone co-treated with Soot]] which results in increased expression of NDUFS5 mRNA (PMID 34911549)
- [Air Pollutants results in increased abundance of Particulate Matter] which results in increased expression of NDUFV2 mRNA (PMID 32579111)
- [Air Pollutants results in increased abundance of Ozone] which results in decreased expression of NEBL mRNA (PMID 27106289)
- [Air Pollutants results in increased abundance of [Ozone co-treated with Soot]] which results in increased expression of NECAB2 mRNA (PMID 34911549)
- [Air Pollutants results in increased abundance of [Ozone co-treated with Soot]] which results in increased expression of NECTIN2 mRNA (PMID 34911549)
- [Air Pollutants results in increased abundance of Particulate Matter] which results in increased expression of NEDD4L mRNA (PMID 36008994)
- [Air Pollutants results in increased abundance of Ozone] which results in increased expression of NEFH mRNA (PMID 27106289)
- [Air Pollutants results in increased abundance of Particulate Matter] which results in increased expression of NEFL mRNA (PMID 39180775)
- [Air Pollutants results in increased abundance of [Ozone co-treated with Soot]] which results in decreased expression of NEGR1 mRNA (PMID 34911549)
- [Air Pollutants results in increased abundance of [Ozone co-treated with Soot]] which results in increased expression of NEIL3 mRNA (PMID 34911549)
- [Air Pollutants results in increased abundance of Ozone] which results in increased expression of NEIL3 mRNA (PMID 27106289, 34911549)
- [Air Pollutants results in increased abundance of Particulate Matter] which results in decreased expression of NEIL3 mRNA (PMID 36008994)
- [Air Pollutants results in increased abundance of [Ozone co-treated with Soot]] which results in increased expression of NEK11 mRNA (PMID 34911549)
- [Air Pollutants results in increased abundance of [Ozone co-treated with Soot]] which results in increased expression of NEK2 mRNA (PMID 34911549)
- [Air Pollutants results in increased abundance of Ozone] which results in increased expression of NEK2 mRNA (PMID 34911549)
- [Air Pollutants results in increased abundance of Particulate Matter] which results in decreased expression of NEK2 mRNA (PMID 36008994)
- [Air Pollutants results in increased abundance of [Ozone co-treated with Soot]] which results in increased expression of NEK6 mRNA (PMID 34911549)
- [Air Pollutants results in increased abundance of Ozone] which results in increased expression of NEK6 mRNA (PMID 34911549)
- [Air Pollutants results in increased abundance of Particulate Matter] which results in increased expression of NEK7 mRNA (PMID 32579111)
- [Air Pollutants results in increased abundance of Particulate Matter] which results in increased expression of NELL2 mRNA (PMID 32579111)
- [Air Pollutants results in increased abundance of [Ozone co-treated with Soot]] which results in decreased expression of NEO1 mRNA (PMID 34911549)
- [Air Pollutants results in increased abundance of Ozone] which results in decreased expression of NEO1 mRNA (PMID 34911549)
- [Air Pollutants results in increased abundance of [Ozone co-treated with Soot]] which results in increased expression of NEU2 mRNA (PMID 34911549)
- [Air Pollutants results in increased abundance of Ozone] which results in increased expression of NEU2 mRNA (PMID 34911549)
- [Air Pollutants results in increased abundance of [Ozone co-treated with Soot]] which results in increased expression of NEURL1A mRNA (PMID 34911549)
- [Air Pollutants results in increased abundance of Particulate Matter] which results in increased expression of NEURL1A mRNA (PMID 32579111)
- [Air Pollutants results in increased abundance of [Ozone co-treated with Soot]] which results in decreased expression of NEURL3 mRNA (PMID 34911549)
- [Air Pollutants results in increased abundance of Ozone] which results in decreased expression of NEURL3 mRNA (PMID 34911549)
- [Air Pollutants results in increased abundance of Particulate Matter] which results in increased expression of NEURL4 mRNA (PMID 32579111)
- [Air Pollutants results in increased abundance of Particulate Matter] which results in increased expression of NEUROD4 mRNA (PMID 29883952)
- [Air Pollutants results in increased abundance of Particulate Matter] which results in increased expression of NEUROD6 mRNA (PMID 39180775)
- [Air Pollutants results in increased abundance of Ozone] which results in decreased expression of NEUROG2 mRNA (PMID 27106289)
- [Air Pollutants results in increased abundance of [Ozone co-treated with Soot]] which results in decreased expression of NFAT5 mRNA (PMID 34911549)
- [Air Pollutants results in increased abundance of Particulate Matter] which results in decreased expression of NFATC1 mRNA (PMID 29883952)
- [Air Pollutants results in increased abundance of Soot] which results in increased expression of NFE2 mRNA (PMID 34911549)
- [Air Pollutants results in increased abundance of Particulate Matter] which results in increased expression of NFE2L1 mRNA (PMID 32579111)
- [Air Pollutants results in increased abundance of Ozone] which results in increased expression of NFE2L2 protein (PMID 23019345)
- [Air Pollutants results in increased abundance of Particulate Matter] which affects the localization of NFE2L2 protein (PMID 32579111)
- [Air Pollutants results in increased abundance of Particulate Matter] which results in decreased expression of NFE2L2 protein (PMID 37263574)
- [Air Pollutants results in increased abundance of Particulate Matter] which results in increased expression of NFE2L2 mRNA (PMID 32579111)
- NFE2L2 protein affects the reaction [[Air Pollutants results in increased abundance of Particulate Matter] which results in increased expression of NFKB1 mRNA] (PMID 32579111)
- NFE2L2 protein affects the reaction [[Air Pollutants results in increased abundance of Particulate Matter] which results in increased expression of NOS2 mRNA] (PMID 32579111)
- NFE2L2 protein affects the susceptibility to [Air Pollutants results in increased abundance of Particulate Matter] (PMID 35204234)
- [NFE2L2 protein affects the susceptibility to [Air Pollutants results in increased abundance of Particulate Matter]] which affects the abundance of Cystine (PMID 35204234)
- [NFE2L2 protein affects the susceptibility to [Air Pollutants results in increased abundance of Particulate Matter]] which affects the abundance of Glutathione (PMID 35204234)
- [NFE2L2 protein affects the susceptibility to [Air Pollutants results in increased abundance of Particulate Matter]] which affects the abundance of Glutathione Disulfide (PMID 35204234)
- [Vitamin B 6 co-treated with Vitamin B 12 co-treated with Folic Acid] inhibits the reaction [[Air Pollutants results in increased abundance of Particulate Matter] which results in decreased expression of NFE2L2 protein] (PMID 37263574)
- [Air Pollutants results in increased abundance of Ozone] which results in decreased expression of NFE2L3 mRNA (PMID 27106289)
- [Air Pollutants results in increased abundance of Particulate Matter] which results in decreased expression of NFE2L3 mRNA (PMID 29883952)
- [Air Pollutants results in increased abundance of Ozone] which results in decreased expression of NFIA mRNA (PMID 27106289)
- [Air Pollutants results in increased abundance of Particulate Matter] which results in increased expression of NFIC mRNA (PMID 32579111)
- [Air Pollutants results in increased abundance of [Ozone co-treated with Soot]] which results in increased expression of NFIL3 mRNA (PMID 34911549)
- [Air Pollutants results in increased abundance of Ozone] which results in increased expression of NFIL3 mRNA (PMID 34911549)
- [Air Pollutants results in increased abundance of Particulate Matter] which results in decreased expression of NFIL3 mRNA (PMID 32780721)
- [[Air Pollutants results in increased abundance of Particulate Matter] which co-treated with Ovalbumin] results in increased expression of NFKB1 mRNA (PMID 32846909)
- [Air Pollutants results in increased abundance of Particulate Matter] which results in decreased expression of NFKB1 mRNA (PMID 32579111)
- [Air Pollutants results in increased abundance of Particulate Matter] which results in increased expression of NFKB1 mRNA (PMID 32004873, 32579111, 34331613)
- [Air Pollutants results in increased abundance of Particulate Matter] which results in increased expression of NFKB1 protein (PMID 34331613)
- [Air Pollutants results in increased abundance of Particulate Matter] which results in increased expression of NFKB2 mRNA (PMID 20932730, 36008994)
- [Air Pollutants results in increased abundance of [Ozone co-treated with Soot]] which results in decreased expression of NFKBIA mRNA (PMID 34911549)
- [Air Pollutants results in increased abundance of Ozone] which results in decreased expression of NFKBIA mRNA (PMID 34911549)
- [Air Pollutants results in increased abundance of Particulate Matter] which results in increased expression of NFKBIA mRNA (PMID 20932730, 32846909, 36008994)
- [Air Pollutants results in increased abundance of Particulate Matter] which results in increased expression of NFKBIB mRNA (PMID 36008994)
